Serotonin receptor 2 and ELK-SRF / GATA4 signaling (part 2 of 2)
Organism: Bos taurus. WikiPathways WP3242.
This pathway was inferred from Homo sapiens pathway WP732 with a 85.0% conversion rate.
Classified as: neuron; serotonin signaling pathway

- MAPK1 needs MAP2K2 (Prot Modification MAP2K2 --+> MAPK1; 12225966 (Tissue: muscle) We have recently reported that inhibition of muscle MAPKK1/2 (MEK1/2) abolishes isoproterenol-stimulated NKCC activity and ERK1/2 phosphorylation ( 31 ). 12393899 (Tissue: cortex, CellType: neural) To inhibit the ERK1/2 pathway, we applied PD98059, an inhibitor of MKK1 and MKK2 ( 30 ), which are upstream kinases that phosphorylate and activate ERK1/2.; PMID 12225966, 12393899)
- RASGRF1 leads to RAS (NRAS, HRAS, KRAS) (Direct Regulation RASGRF1 --+> Ras; 8717044 (CellLineName: COS-7) These results demonstrate a G-protein-coupled mechanism for Ras activation, mediated by p140 Ras-GRF. 8700529 (CellLineName: CHO) Transient expression of CDC25Mm in CHO cells activates Ras. 14749369 Furthermore, we have recently demonstrated that the ability of RasGRF1 to activate Ras is regulated by the Rho family GTPase Cdc42, by a mechanism that entails the translocation of RasGRF1 to the cell particulate fraction ( 3 , 4 ). (Tissue: blood, CellType: b cell) Phosphorylation of RasGRP3 by PKC may be critical to modulate its association with Ras at the plasma membrane and the subsequent activation of the ERK MAPK cascade. 1447167 As a consequence, the CDC25Mm induces a rapid formation of the biologically active Ras.GTP complex. 8626650 Here we report that mutations within the switch 2 domain of Ras (residues 62-69) inhibit activation of Ras by the mammalian GEFs, Sos1, and GRF/CDC25Mm.; PMID 8717044, 8700529, 14749369, 1447167, 8626650)
- GNAQ needs HTR2C (dashed line; Regulation HTR2C --+> GNAQ; 12181434 (CellLineName: ht) The stimulation of Gq/11 and Gi3 induced by 5-HT and Ro600175 was blocked by SB242,084, a selective h 5-HT2C antagonist (Fig. 3 , A and B).; PMID 12181434)
- HTR2A leads to GNAQ (Direct Regulation HTR2A --+> GNAQ; 9439849 (Organ: hypothalamic, Tissue: cortex) These results suggest that fluoxetine gradually increases the G-protein coupling of 5-HT2A/2C receptors without altering the levels of Gq- or G11-proteins. 12721328 (Organ: hypothalamic, Tissue: cortex, CellType: neural) These fluoxetine-induced changes in 5-HT2A receptor signaling occur without changing the levels of Galphaq or RGS4 proteins.; PMID 9439849, 12721328)

Genes and proteins (20): ITPR1, NRAS, HRAS, RAF1, ELK1, MAPK1, HTR2C, MAPKAPK2, MAPK3, HTR2A, GATA4, MAP2K2, RASGRF1, MAP2K1, RASGRP1, HTR2B, KRAS, ELK4, GNAQ, SRF

Metabolites: CALCIUM (CAS 7440-70-2), serotonin (CAS 50-67-9), 1,4,5-Insp3 (CAS 85166-31-0)

Notes on components:
- ITPR1: inositol 1,4,5-triphosphate receptor 1
- RAF1: v-raf-leukemia viral oncogene 1
- ELK1: ELK1, member of ETS oncogene family
- MAPK1: mitogen activated protein kinase 1
- HTR2C: 5-hydroxytryptamine (serotonin) receptor 2C
- MAPKAPK2: MAP kinase-activated protein kinase 2
- MAPK3: mitogen activated protein kinase 3
- HTR2A: 5-hydroxytryptamine (serotonin) receptor 2A
- GATA4: GATA-binding protein 4/5/6
- PLC: phospholipase C group
- MAP2K2: mitogen activated protein kinase kinase 2
- RASGRF1: RAS protein-specific guanine nucleotide-releasing factor 1
- MAP2K1: mitogen activated protein kinase kinase 1
- RASGRP1: RAS guanyl releasing protein 1
- 5HTR2B: 5-hydroxytryptamine (serotonin) receptor 2B
- ELK4: ETS domain-containing protein Elk-4 (SRF accessory protein 1)
- GNAQ: guanine nucleotide binding protein, alpha q polypeptide
- SRF: serum response factor
References:
- Ben-Levy R et al. (1995) Identification of novel phosphorylation sites required for activation of MAPKAP kinase-2. EMBO J. PMID 8846784
- Chen JJ et al. (2001) Maintenance of serotonin in the intestinal mucosa and ganglia of mice that lack the high-affinity serotonin transporter: Abnormal intestinal motility and the expression of cation transporters. J Neurosci. PMID 11487658
- Mochizuki N et al. (2000) Crk activation of JNK via C3G and R-Ras. J Biol Chem. PMID 10777559
- Yan C et al. (2003) Functional interplay between angiotensin II and nitric oxide: cyclic GMP as a key mediator. Arterioscler Thromb Vasc Biol. PMID 12524221
- Goppelt-Struebe M et al. (1997) Mechanisms of serotonin-induced Ca2+ responses in mesangial cells. Naunyn Schmiedebergs Arch Pharmacol. PMID 9272731
- Gosmanov AR et al. (2002) Duality of G protein-coupled mechanisms for beta-adrenergic activation of NKCC activity in skeletal muscle. Am J Physiol Cell Physiol. PMID 12225966
- Nebigil CG et al. (2003) Overexpression of the serotonin 5-HT2B receptor in heart leads to abnormal mitochondrial function and cardiac hypertrophy. Circulation. PMID 12810613
- Sanna B et al. (2005) Direct and indirect interactions between calcineurin-NFAT and MEK1-extracellular signal-regulated kinase 1/2 signaling pathways regulate cardiac gene expression and cellular growth. Mol Cell Biol. PMID 15657416
- Vasilevskaya IA et al. (1999) Effects of geldanamycin on signaling through activator-protein 1 in hypoxic HT29 human colon adenocarcinoma cells. Cancer Res. PMID 10463587
- Piera MJ et al. (1995) Lack of efficacy of 5-HT2A receptor antagonists to reduce brain damage after 3 minutes of transient global cerebral ischaemia in gerbils. Fundam Clin Pharmacol. PMID 8808177
- Lurtz MM et al. (2003) Calmodulin and protein kinase C regulate gap junctional coupling in lens epithelial cells. Am J Physiol Cell Physiol. PMID 12917107
- Schoenbaum G et al. (1999) Neural encoding in orbitofrontal cortex and basolateral amygdala during olfactory discrimination learning. J Neurosci. PMID 10024371
- Lum H et al. (2001) Oxidant stress and endothelial cell dysfunction. Am J Physiol Cell Physiol. PMID 11245588
- Bayguinov O et al. (2001) Muscarinic stimulation increases basal Ca(2+) and inhibits spontaneous Ca(2+) transients in murine colonic myocytes. Am J Physiol Cell Physiol. PMID 11171588
- LaVoie HA (2003) The role of GATA in mammalian reproduction. Exp Biol Med (Maywood). PMID 14681544
- Morimoto T et al. (2000) Phosphorylation of GATA-4 is involved in alpha 1-adrenergic agonist-responsive transcription of the endothelin-1 gene in cardiac myocytes. J Biol Chem. PMID 10788492
- Wall NR et al. (2001) Mitogen-activated protein kinase is required for bryostatin 1-induced differentiation of the human acute lymphoblastic leukemia cell line Reh. Cell Growth Differ. PMID 11751459
- Puente LG et al. (2000) Evidence for protein kinase C-dependent and -independent activation of mitogen-activated protein kinase in T cells: potential role of additional diacylglycerol binding proteins. J Immunol. PMID 11120810
- Suttles J et al. (1999) CD40 signaling of monocyte inflammatory cytokine synthesis through an ERK1/2-dependent pathway. A target of interleukin (il)-4 and il-10 anti-inflammatory action. J Biol Chem. PMID 10026206
- Mott HR et al. (1996) The solution structure of the Raf-1 cysteine-rich domain: a novel ras and phospholipid binding site. Proc Natl Acad Sci U S A. PMID 8710867
- Bأƒآƒأ‚آ¯أƒآ‚أ‚آ؟أƒآ‚أ‚آ½camel C et al. (2004) The serotonin 5-HT2A and 5-HT2C receptors interact with specific sets of PDZ proteins. J Biol Chem. PMID 14988405
- Zippel R et al. (1996) The brain specific Ras exchange factor CDC25 Mm: modulation of its activity through Gi-protein-mediated signals. Oncogene. PMID 8700529
- New L et al. (2003) Regulation of PRAK subcellular location by p38 MAP kinases. Mol Biol Cell. PMID 12808055
- Raeder EM et al. (1999) Sphingosine blocks human polymorphonuclear leukocyte phagocytosis through inhibition of mitogen-activated protein kinase activation. Blood. PMID 9885231
- Soroka V et al. (2002) Induction of neuronal differentiation by a peptide corresponding to the homophilic binding site of the second Ig module of the neural cell adhesion molecule. J Biol Chem. PMID 11983682
- Bأƒآƒأ‚آ¯أƒآ‚أ‚آ؟أƒآ‚أ‚آ½langer LF et al. (2003) Mek2 is dispensable for mouse growth and development. Mol Cell Biol. PMID 12832465
- Mo Y et al. (2001) Crystal structure of a ternary SAP-1/SRF/c-fos SRE DNA complex. J Mol Biol. PMID 11846562
- Sananbenesi F et al. (2002) Phosphorylation of hippocampal Erk-1/2, Elk-1, and p90-Rsk-1 during contextual fear conditioning: interactions between Erk-1/2 and Elk-1. Mol Cell Neurosci. PMID 12498787
- Coxon PY et al. (2003) MAPK-activated protein kinase-2 participates in p38 MAPK-dependent and ERK-dependent functions in human neutrophils. Cell Signal. PMID 14499342
- Yuryev A et al. (1998) The RAF family: an expanding network of post-translational controls and protein-protein interactions. Cell Res. PMID 9669024
- Zhong XP et al. (2002) Regulation of T cell receptor-induced activation of the Ras-ERK pathway by diacylglycerol kinase zeta. J Biol Chem. PMID 12070163
- Bai Y et al. (2004) Crucial role of phospholipase Cepsilon in chemical carcinogen-induced skin tumor development. Cancer Res. PMID 15604236
- Monno S et al. (2000) Insulin-like growth factor I activates c-Jun N-terminal kinase in MCF-7 breast cancer cells. Endocrinology. PMID 10650934
- Engel K et al. (1995) Constitutive activation of mitogen-activated protein kinase-activated protein kinase 2 by mutation of phosphorylation sites and an A-helix motif. J Biol Chem. PMID 7592979
- Uchida K et al. (2003) Critical regions for activation gating of the inositol 1,4,5-trisphosphate receptor. J Biol Chem. PMID 12621039
- Nebigil CG et al. (2003) Serotonin is a novel survival factor of cardiomyocytes: mitochondria as a target of 5-HT2B receptor signaling. FASEB J. PMID 12738797
- Du JY et al. (2006) Cellular mechanisms of carbachol-stimulated Cl- secretion in rat epididymal epithelium. Biol Reprod. PMID 16760378
- Chrestensen CA et al. (2004) MAPKAP kinase 2 phosphorylates tristetraprolin on in vivo sites including Ser178, a site required for 14-3-3 binding. J Biol Chem. PMID 14688255
- Enarsson M et al. (2002) Extracellular signal-regulated protein kinase signaling is uncoupled from initial differentiation of central nervous system stem cells to neurons. Mol Cancer Res. PMID 12496361
- Brunet A et al. (1999) Nuclear translocation of p42/p44 mitogen-activated protein kinase is required for growth factor-induced gene expression and cell cycle entry. EMBO J. PMID 9927426
- Chung KC et al. (2001) Intracellular calcium mobilization induces immediate early gene pip92 via Src and mitogen-activated protein kinase in immortalized hippocampal cells. J Biol Chem. PMID 11053438
- Tanimura S et al. (2002) Prolonged nuclear retention of activated extracellular signal-regulated kinase 1/2 is required for hepatocyte growth factor-induced cell motility. J Biol Chem. PMID 12032150
- Pikkarainen S et al. (2003) Endothelin-1-specific activation of B-type natriuretic peptide gene via p38 mitogen-activated protein kinase and nuclear ETS factors. J Biol Chem. PMID 12446726
- Quilliam LA et al. (1996) Involvement of the switch 2 domain of Ras in its interaction with guanine nucleotide exchange factors. J Biol Chem. PMID 8626650
- Yang M et al. (2002) Multiple Trp isoforms implicated in capacitative calcium entry are expressed in human pregnant myometrium and myometrial cells. Biol Reprod. PMID 12193412
- Yanazume T et al. (2003) Cardiac p300 is involved in myocyte growth with decompensated heart failure. Mol Cell Biol. PMID 12724418
- Tremblay JJ et al. (2002) Protein kinase A-dependent cooperation between GATA and CCAAT/enhancer-binding protein transcription factors regulates steroidogenic acute regulatory protein promoter activity. Endocrinology. PMID 12239105
- Hأƒآƒأ‚آ¯أƒآ‚أ‚آ؟أƒآ‚أ‚آ½ser M et al. (2001) MEK kinase activity is not necessary for Raf-1 function. EMBO J. PMID 11296227
- Hetman M et al. (2002) ERK1/2 antagonizes glycogen synthase kinase-3beta-induced apoptosis in cortical neurons. J Biol Chem. PMID 12393899
- Bandyopadhyay G et al. (2001) Glucose activates protein kinase C-zeta /lambda through proline-rich tyrosine kinase-2, extracellular signal-regulated kinase, and phospholipase D: a novel mechanism for activating glucose transporter translocation. J Biol Chem. PMID 11463795
- Kerkelأƒآƒأ‚آ¯أƒآ‚أ‚آ؟أƒآ‚أ‚آ½ R et al. (2002) Distinct roles of mitogen-activated protein kinase pathways in GATA-4 transcription factor-mediated regulation of B-type natriuretic peptide gene. J Biol Chem. PMID 11827958
- Waas WF et al. (2002) Transient protein-protein interactions and a random-ordered kinetic mechanism for the phosphorylation of a transcription factor by extracellular-regulated protein kinase 2. J Biol Chem. PMID 11812784
- Guha M et al. (2001) Lipopolysaccharide activation of the MEK-ERK1/2 pathway in human monocytic cells mediates tissue factor and tumor necrosis factor alpha expression by inducing Elk-1 phosphorylation and Egr-1 expression. Blood. PMID 11520792
- Purcell NH et al. (2004) Extracellular signal-regulated kinase 2 interacts with and is negatively regulated by the LIM-only protein FHL2 in cardiomyocytes. Mol Cell Biol. PMID 14729955
- Cobb MH et al. (1995) How MAP kinases are regulated. J Biol Chem. PMID 7797459
- Mikoshiba K (2002) [IP3 receptor, a Ca2+ oscilator--role of IP3 receptor in development and neural plasticity] Nippon Yakurigaku Zasshi. PMID 12491767
- Jacquet E et al. (1992) A mouse CDC25-like product enhances the formation of the active GTP complex of human ras p21 and Saccharomyces cerevisiae RAS2 proteins. J Biol Chem. PMID 1447167
- Guilbault B et al. (2004) RasGRP1 sensitizes an immature B cell line to antigen receptor-induced apoptosis. J Biol Chem. PMID 14970203
- Paine E et al. (2000) Arachidonic acid activates mitogen-activated protein (MAP) kinase-activated protein kinase 2 and mediates adhesion of a human breast carcinoma cell line to collagen type IV through a p38 MAP kinase-dependent pathway. J Biol Chem. PMID 10753939
- Clarke LL et al. (1999) Desensitization of P2Y2 receptor-activated transepithelial anion secretion. Am J Physiol. PMID 10199807
- Barry OP et al. (2001) Constitutive ERK1/2 activation in esophagogastric rib bone marrow micrometastatic cells is MEK-independent. J Biol Chem. PMID 11297525
- Imada-Shirakata Y et al. (1997) Serotonin activates electrolyte transport via 5-HT2A receptor in rat colonic crypt cells. Biochem Biophys Res Commun. PMID 9016798
- Boyarsky BK et al. (1999) Sexual functioning in depressed outpatients taking mirtazapine. Depress Anxiety. PMID 10431683
- Li Q et al. (1997) Fluoxetine gradually increases [125I]DOI-labelled 5-HT2A/2C receptors in the hypothalamus without changing the levels of Gq- and G11-proteins. Brain Res. PMID 9439849
- Cussac D et al. (2002) Differential activation of Gq/11 and Gi(3) proteins at 5-hydroxytryptamine(2C) receptors revealed by antibody capture assays: influence of receptor reserve and relationship to agonist-directed trafficking. Mol Pharmacol. PMID 12181434
- Chen DB et al. (1998) Prostaglandin F2alpha stimulates the Raf/MEK1/mitogen-activated protein kinase signaling cascade in bovine luteal cells. Endocrinology. PMID 9724043
- Nitsch RM et al. (1996) Serotonin 5-HT2a and 5-HT2c receptors stimulate amyloid precursor protein ectodomain secretion. J Biol Chem. PMID 8626761
- Hassler M et al. (2001) The B-box dominates SAP-1-SRF interactions in the structure of the ternary complex. EMBO J. PMID 11406578
- Alessi DR et al. (1995) PD 098059 is a specific inhibitor of the activation of mitogen-activated protein kinase kinase in vitro and in vivo. J Biol Chem. PMID 7499206
- Paolucci L et al. (1999) Protein kinase D in small cell lung cancer cells: rapid activation through protein kinase C. Cancer Res. PMID 9973202
- Sharp AH et al. (1999) Differential cellular expression of isoforms of inositol 1,4,5-triphosphate receptors in neurons and glia in brain. J Comp Neurol. PMID 10096607
- Garcأƒآƒأ‚آ¯أƒآ‚أ‚آ؟أƒآ‚أ‚آ½a KD et al. (2004) Immunolocalization of type 2 inositol 1,4,5-trisphosphate receptors in cardiac myocytes from newborn mice. Am J Physiol Cell Physiol. PMID 15201137
- Suzaki Y et al. (2002) Hydrogen peroxide stimulates c-Src-mediated big mitogen-activated protein kinase 1 (BMK1) and the MEF2C signaling pathway in PC12 cells: potential role in cell survival following oxidative insults. J Biol Chem. PMID 11782488
- Caloca MJ et al. (2003) Exchange factors of the RasGRP family mediate Ras activation in the Golgi. J Biol Chem. PMID 12782630
- Nonner D et al. (2000) Brief exposure to neurotrophins produces a calcium-dependent increase in choline acetyltransferase activity in cultured rat septal neurons. J Neurochem. PMID 10693929
- Deszo EL et al. (2001) CD45 negatively regulates monocytic cell differentiation by inhibiting phorbol 12-myristate 13-acetate-dependent activation and tyrosine phosphorylation of protein kinase Cdelta. J Biol Chem. PMID 11124968
- Haverstick DM et al. (2000) Inhibition of human prostate cancer proliferation in vitro and in a mouse model by a compound synthesized to block Ca2+ entry. Cancer Res. PMID 10706116
- Heidenreich O et al. (1999) MAPKAP kinase 2 phosphorylates serum response factor in vitro and in vivo. J Biol Chem. PMID 10318869
- Shi CS et al. (1999) TNF-mediated activation of the stress-activated protein kinase pathway: TNF receptor-associated factor 2 recruits and activates germinal center kinase related. J Immunol. PMID 10477597
- Li QJ et al. (2000) Novel nuclear target for thrombin: activation of the Elk1 transcription factor leads to chemokine gene expression. Blood. PMID 11090049
- Krump E et al. (1997) Chemotactic peptide N-formyl-met-leu-phe activation of p38 mitogen-activated protein kinase (MAPK) and MAPK-activated protein kinase-2 in human neutrophils. J Biol Chem. PMID 8995385
- Butts DA et al. (2001) The information content of spontaneous retinal waves. J Neurosci. PMID 11157082
- Tao J et al. (1996) Stimulation of stress-activated protein kinase and p38 HOG1 kinase in murine keratinocytes following photodynamic therapy with benzoporphyrin derivative. J Biol Chem. PMID 8900202
- Yung Y et al. (2001) Altered regulation of ERK1b by MEK1 and PTP-SL and modified Elk1 phosphorylation by ERK1b are caused by abrogation of the regulatory C-terminal sequence of ERKs. J Biol Chem. PMID 11463794
- Venkatasubbarao K et al. (2005) Farnesyl transferase inhibitor (R115777)-induced inhibition of STAT3(Tyr705) phosphorylation in human pancreatic cancer cell lines require extracellular signal-regulated kinases. Cancer Res. PMID 15805288
- Zhou B et al. (2002) The activity of the extracellular signal-regulated kinase 2 is regulated by differential phosphorylation in the activation loop. J Biol Chem. PMID 11839761
- Janknecht R et al. (1997) Convergence of MAP kinase pathways on the ternary complex factor Sap-1a. EMBO J. PMID 9130707
- Ebinu JO et al. (2000) RasGRP links T-cell receptor signaling to Ras. Blood. PMID 10807788
- Ravanti L et al. (1999) Induction of collagenase-3 (MMP-13) expression in human skin fibroblasts by three-dimensional collagen is mediated by p38 mitogen-activated protein kinase. J Biol Chem. PMID 9891015
- Arozarena I et al. (2004) Activation of H-Ras in the endoplasmic reticulum by the RasGRF family guanine nucleotide exchange factors. Mol Cell Biol. PMID 14749369
- Felix JA et al. (1998) Mechanical stimulation initiates intercellular Ca2+ signaling in intact tracheal epithelium maintained under normal gravity and simulated microgravity. Am J Respir Cell Mol Biol. PMID 9569230
- Morgan MA et al. (2001) Cell-cycle-dependent activation of mitogen-activated protein kinase kinase (MEK-1/2) in myeloid leukemia cell lines and induction of growth inhibition and apoptosis by inhibitors of RAS signaling. Blood. PMID 11238126
- Damjanoska KJ et al. (2003) Chronic fluoxetine differentially affects 5-hydroxytryptamine (2A) receptor signaling in frontal cortex, oxytocin- and corticotropin-releasing factor-containing neurons in rat paraventricular nucleus. J Pharmacol Exp Ther. PMID 12721328
- Buchsbaum R et al. (1996) The N-terminal pleckstrin, coiled-coil, and IQ domains of the exchange factor Ras-GRF act cooperatively to facilitate activation by calcium. Mol Cell Biol. PMID 8756648
- Ryder JW et al. (2000) Effect of contraction on mitogen-activated protein kinase signal transduction in skeletal muscle. Involvement Of the mitogen- and stress-activated protein kinase 1. J Biol Chem. PMID 10625698
- Rambaratsingh RA et al. (2003) RasGRP1 represents a novel non-protein kinase C phorbol ester signaling pathway in mouse epidermal keratinocytes. J Biol Chem. PMID 14532295
- Dougalis A et al. (2004) The sleep inducing brain lipid cis-oleamide (cOA) does not modulate serotonergic transmission in the CA1 pyramidal neurons of the hippocampus in vitro. Neuropharmacology. PMID 14654098
- Mattingly RR et al. (1996) Phosphorylation-dependent activation of the Ras-GRF/CDC25Mm exchange factor by muscarinic receptors and G-protein beta gamma subunits. Nature. PMID 8717044
- Budnik LT et al. (2003) Lysophosphatidic acid signals through mitogen-activated protein kinase-extracellular signal regulated kinase in ovarian theca cells expressing the LPA1/edg2-receptor: involvement of a nonclassical pathway? Mol Endocrinol. PMID 12730329
- Cox DA et al. (1996) Neomycin selectively inhibits 5-hydroxytryptamine-induced contraction in the guinea pig trachea. J Pharmacol Exp Ther. PMID 8627578
- Yang E et al. (2003) Independent and cooperative activation of chromosomal c-fos promoter by STAT3. J Biol Chem. PMID 12600988
- Yu YL et al. (2005) MAPK-mediated phosphorylation of GATA-1 promotes Bcl-XL expression and cell survival. J Biol Chem. PMID 15967790
- Bakovic M et al. (2003) Oncogenic Ha-Ras transformation modulates the transcription of the CTP:phosphocholine cytidylyltransferase alpha gene via p42/44MAPK and transcription factor Sp3. J Biol Chem. PMID 12584202
- Tao FC et al. (2000) Inositol (1,4,5)trisphosphate metabolism and enhanced calcium mobilization in airway smooth muscle of hyperresponsive rats. Am J Respir Cell Mol Biol. PMID 11017917
- Toki S et al. (2001) Guanine nucleotide exchange factors CalDAG-GEFI and CalDAG-GEFII are colocalized in striatal projection neurons. J Comp Neurol. PMID 11503142
- Cameron AM et al. (1995) Immunophilin FK506 binding protein associated with inositol 1,4,5-trisphosphate receptor modulates calcium flux. Proc Natl Acad Sci U S A. PMID 7533300